Gas-mediated reinforcement of cancer therapies: emerging strategies and future perspectives
Gas-mediated reinforcement of cancer therapies: emerging strategies and future perspectives. Fang Yuan, et al. Chem Sci. 2025 Sep 29;16(43). PMC12516763, F8

(a) Mechanism of pyroptosis and activation of the cGAS–STING pathway induced by MCSP. (b) H2S-enhanced adaptive and (c) innate immune response. Reproduced from ref. 120 with permission from the American Chemical Society, copyright 2024. (d) MP@AL manufacturing process. (e) Sketch map showing the double-closed loop of MP@AL-catalyzed metabolite lactate consumption and NO replenishment. The NO produced by the reaction inhibits tumor respiration on the one hand and ensures the continuation of lactic acid depletion response and reverses the TIME; on the other hand, it induces the death of tumor immunogenic cells, which synergistically stimulates the immune response and amplifies the efficacy of immunotherapy. Reproduced from ref. 121 with permission from Wiley-VCH, copyright 2025

Text mining of the figure suggests these Homo sapiens genes: CD4, HMGB1, LOX
